MET-CIN85-SH3GL3-CBL complex, HGF stimulated

Organism: Homo sapiens

Subunits:
E3 ubiquitin-protein ligase CBL (CBL, UniProt P22681), EC 6.3.2.-. Participates in signal transduction in hematopoietic cells. Adapter protein that functions as a negative regulator of many signaling pathways that start from receptors at the cell surface. Acts as an E3 ubiquitin-protein ligase, which accepts ubiquitin from specific E2 ubiquitin-conjugating enzymes, and then transfers it to substrates promoting their degradation by the proteasome. Recognizes activated receptor tyrosine kinases, including PDGFA, EGF and CSF1, and terminates signaling
Met proto-oncogene (Hepatocyte growth factor receptor) (MET, UniProt P08581), EC 2.7.10.1
Endophilin-A3 (SH3GL3, UniProt Q99963). Implicated in endocytosis. May recruit other proteins to membranes with high curvature (By similarity).
SH3 domain-containing kinase-binding protein 1 (SH3KBP1, UniProt Q96B97). Adapter protein involved in regulating diverse signal transduction pathways. Involved in the regulation of endocytosis and lysosomal degradation of ligand-induced receptor tyrosine kinases, including EGFR and MET/hepatocyte growth factor receptor, through a association with CBL and endophilins. The association with CBL, and thus the receptor internalization, may inhibited by an interaction with PDCD6IP and/or SPRY2. Involved in regulation of ligand-dependent endocytosis of the IgE receptor. Attenuates phosphatidylinositol 3-kinase activity by interaction with its regulatory subunit (By similarity). May be involved in regulation of cell adhesion; promotes the interaction between TTK2B and PDCD6IP. May be involved in the regulation of cellular stress response via the MAPK pathways through its interaction with MAP3K4. Is involved in modulation of tumor necrosis factor mediated apoptosis. Plays a role in the regulation of cell morphology and cytoskeletal organization. Required in the control of cell shape and migration.